CDCA4 (cell division cycle associated 4)
Signalling relations curated in SPIKE. Organism: Homo sapiens.

Upstream: MIR107 inhibits (-) CDCA4. quantitative RT-PCR [Takahashi 2009, PMID 19688090]
Upstream: E2F1 activates (+) CDCA4 by transcription regulation [Hayashi 2006, PMID 16984923]
Downstream: CDCA4 inhibits (-) E2F1-3, acting on E2F1. CDCA4 protein functions as a suppressor at the E2F-responsive promoter [Hayashi 2006, PMID 16984923]